Organism: Homo sapiens

Receptors in cell-cell communication lists:
1. TLR8 (Toll-like receptor 8): listed by CellPhoneDB v5, ICELLNET v2, OmniPath ligrecextra; ligand-receptor; Innate immune: TLR; PMID 31778653

Ligand: RNASET2
Protein name: Ribonuclease T2